MNXR112375: R08884

Reaction: Rhizocticin A (MNXM21569) = phosphonoacetaldehyde (MNXM803)
Not balanced or not checked.
Compounds:
- Rhizocticin A (MNXM21569; chebi:81400), C11H22N5O6P, charge 0, SMILES N=C(N)NCCC[C@H](N)C(=O)N[C@@H](/C=C\CP(=O)(O)O)C(=O)O
- phosphonoacetaldehyde (MNXM803; chebi:58383), C2H4O4P, charge -1, SMILES O=CCP(=O)([O-])O

The same reaction in each source database:
- KEGG R08884: Phosphonoacetaldehyde <=> Rhizocticin A
- ModelSEED rxn15839 (R08884): Phosphonoacetaldehyde = Rhizocticin A
